Ortholog: two-component system, OmpR family, Ni(II)-sensor and/or redox sensor kinase NrsS
KEGG ortholog K11328
Symbol: nrsS, rppB
EC: 2.7.13.3

[Pathways]
Two-component system (map02020)

[Functional classification]
KEGG Orthology (KO) > Brite Hierarchies > Protein families: metabolism > Protein kinases
KEGG Orthology (KO) > Brite Hierarchies > Protein families: signaling and cellular processes > Two-component system
Enzymes > 2. Transferases > 2.7  Transferring phosphorus-containing groups > 2.7.13  Protein-histidine kinases > 2.7.13.3  histidine kinase
Protein kinases > Histidine kinases > OmpR family
Two-component system > OmpR family > NrsS-NrsR (nickel tolerance)

[Genes in model organisms]
Synechocystis sp. PCC 6803: sll0798

[Cross-references]
COG: COG0642
GO: 0000155

[References]
Lopez-Maury L et al. A two-component signal transduction system involved in nickel sensing in the cyanobacterium Synechocystis sp. PCC 6803. Mol Microbiol 43:247-56 (2002) doi:10.1046/j.1365-2958.2002.02741.x
